BAK1: innate immunity interactions
Curated in InnateDB. Organism: Homo sapiens.

- BAK1 interacts with BCL2A1 (physical association). two hybrid, PMID 25416956
- BAK1 interacts with BCL2L2 (physical association). affinity chromatography technology, PMID 10381646; two hybrid, PMID 25416956
- Complex of 3 interactors (physical association). anti tag coimmunoprecipitation, epithelial cell, melanoma cell line, PMID 22705850